Automatic matches of the figure's words to Homo sapiens gene names (unchecked): BCR, CD19, PDK1, BTK, BLNK, SYK, RICTOR, MTOR, 107966124

Caption: This diagram of BCR/CD19-initiated signaling shows two key outcomes of PI3K activation. PIP3 production by class IA PI3K promotes formation of a signalosome containing Btk, BLNK, and PLCγ, leading to hydrolysis of PI-4,5-P2 by PLCγ. The products of this reaction, DAG and IP3, promote the activation of PKC and ultimately the nuclear translocation of NFκB transcription factors. This pathway is essential for proliferation following antigen recognition. A second outcome of PIP3 production is the membrane recruitment of PDK-1 and Akt, with subsequent phosphorylation of Akt on two distinct sites by PDK-1 and mTORC2 (mTOR in complex with rictor, see Figure ).
Paper: Akt and mTOR in B Cell Activation and Differentiation. Jose J. Limon, et al. Front Immunol. 2012;3:228. PMC3412259, F1
Pathway figure: This diagram of BCR/CD19-initiated signaling shows two key outcomes of PI3K activation
